EC 1.14.13.8: flavin-containing monooxygenase (BRENDA) (part 1 of 14)
Synonyms: class 3 flavin-containing mono-oxygenase, class 3 FMO, dimethylaniline monooxygenase (N-oxide-forming), dimethylaniline N-oxidase, dimethylaniline oxidase, DMA oxidase, EtaA, FAD-containing monooxygenase, flavin containing monooxygenase 3, flavin mono-oxygenase, flavin monooxygenase, flavin-containing mono-oxygenase, flavin-containing monooxygenase, flavin-containing monooxygenase 1, flavin-containing monooxygenase 3, flavin-containing monooxygenase 5, flavin-containing monooxygenase-3, flavin-containing-monooxygenase, flavin-dependent monooxygenase, FMO, FMO 1A1, FMO 1B1, FMO 1C1, FMO 1D1, FMO 1E1, FMO-I, FMO-II, FMO1, FMO2, FMO2.1, FMO3, FMO4, FMO5, hFMO3, Met S-oxidase, mFMO, mixed-function amine oxidase, monooxygenase FMO1, More, N,N-dimethylaniline monooxygenase, oxygenase, dimethylaniline mono- (N-oxide-forming), oxygenase, methylphenyltetrahydropyridine N-mono-, TetX
KEGG pathways: Drug metabolism - cytochrome P450; Methane metabolism; Microbial metabolism in diverse environments; Tryptophan metabolism
MetaCyc pathways: ethionamide activation; nicotine degradation IV; taurine biosynthesis I; taurine biosynthesis II; triethylamine degradation; trimethylamine N-oxide biosynthesis; trimethylamine degradation
BRENDA pathways: cysteine metabolism

Protein:
- Sus scrofa, Mus musculus, Oryctolagus cuniculus, Mesocricetus auratus, Rattus norvegicus, Cavia porcellus, Homo sapiens, Mus musculus C-57 BL, Camelus dromedarius, Oncorhynchus mykiss, Methylophaga aminisulfidivorans, Methylophaga aminisulfidivorans SK1, Saccharomyces cerevisiae, Bos taurus, Methylophaga sp., Methylophaga sp. SK1, Rhodococcus jostii, Pseudomonas fluorescens, Pseudomonas fluorescens Pf0-1, Corynebacterium glutamicum, Corynebacterium glutamicum ATCC13032, Mycobacterium tuberculosis, Callithrix jacchus, Canis lupus familiaris, Macaca fascicularis, Arabidopsis thaliana, Ralstonia pickettii, Ralstonia pickettii DTP0602, Persicaria tinctoria [Ziegler 1966, Poulsen 1976, Ziegler 1978, Poulsen 1979a, Tynes 1985a, Prough 1981, Beaty 1981a, Beaty 1981b, Guan 1991, Gasser 1990, Lawton 1990, Yamada 1990, Tynes 1985b, Poulsen 1979b, Paterson 1983, Wu 1995, Kawaji 1995, Overby 1995, Wu 1994, Clement 1996, Dolphin 2000, Adali 1999, Cashman 2000, Overby 1997, Lattard 2001]
- further papers [Sumizu 1962, Chiba 1988, Chiba 1995, Di Monte 1991, Tsutsumi 2004, Reid 2004, Raza 2004, Lee 2003, Wu 2004, Ryu 2004, Schlenk 2004, Stevens 2003, Furnes 2004, Krueger 2005, Yeung 2007, Kousba 2007, Yanni 2008, Alfieri 2008, Phillips 2008, Mitchell 2008, Lickteig 2009, Novick 2009, Aktas 2009, Castrignano 2010, Driscoll 2010]
- further papers [Reddy 2010, Capolongo 2010, Rioz-Martinez 2011, Fedejko-Kap 2011, Han 2013, Huang 2017, Catucci 2017, Huijbers 2014, Wicht 2016, Siddens 2014, Ameria 2015, Saraav 2017, Phillips 2007b, Uehara 2015, Tanino 2017, Scott 2017, Taniguchi-Takizawa 2015, Phillips 2017, Kong 2016, Pimviriyakul 2017, Liao 2016, Fu 2017, El-Serafi 2017, Inoue 2021, Hu 2018]
- further papers [Loncar 2019]
- 7-9-months-old Akkaraman sheep, isozyme FMO3; Ovis aries [Demirdoegen 2005]
- 8-weeks-old female C57BL/6N mice; Mus musculus [Rasooly 2007]
- FMO multigene family; Homo sapiens [Hai 2009]
- FMOs exist as a multi-gene family consisting of individual members that are expressed in a tissue-, developmental-, and sex-specific fashion; Mus musculus, Rattus norvegicus, Sus scrofa [Krueger 2006b]
- beagle; Canis lupus familiaris [Stevens 2003]
- diet of Brussels sprouts; Homo sapiens [Cashman 1999]
- dogfish shark; Squalus acanthias [Schlenk 1994]
- female C3H/HeOuJ and C57BL/6 mice; Mus musculus [Zhang 2009]
- female and male beagle dogs; Canis lupus familiaris [Lickteig 2009]
- gene etaA or RV3854c; Mycobacterium tuberculosis [Qian 2006]
- gene tetX; Bacteroides fragilis [Moore 2005]
- genes FMO1-FMO6, FMO6 is a pseudogene; Homo sapiens [Krueger 2005]
- healthy and streptozotocin-induced diabetic rats; Rattus norvegicus [Borbas 2006b]
- isoform FMO1; isoform FMO2; isoform FMO3; isoform FMO5; Macaca fascicularis [Uno 2013]
- isozyme FMO1; Arabidopsis thaliana [Koch 2006, Mishina 2006]
- isozyme FMO1-FMO5; Homo sapiens, Oryctolagus cuniculus, Rattus norvegicus [Elfarra 2005]
- isozyme FMO3; Homo sapiens [Shimizu 2007a, Koukouritaki 2007]
- isozymes FMO1 and FMO3; Homo sapiens [Qian 2006, Parte 2005, Furnes 2005, Borbas 2006a]
- isozymes FMO1-FMO5; Homo sapiens [Cashman 2005]
- isozymes FMO1-FMO5, FMOs exist as a multi-gene family consisting of individual members that are expressed in a tissue-, developmental-, and sex-specific fashion; Homo sapiens [Krueger 2006b]
- isozymes FMO1FMO6; Homo sapiens [Zhou 2006]
- macacque; Macaca fascicularis [Sadeque 1993]
- male C57BL6 mice, isozymes FMO1, FMO3, and FMO5; Mus musculus [Zhang 2007]
- several strains, overview, genes fmo1, fmo2, fmo3, and fmo5; Mus musculus [Siddens 2008]
- silky shark; Carcharhinus falciformis [Schlenk 1994]
- tissue-specific isozymes; Oryctolagus cuniculus [Krueger 2005]
- turbot; Scophthalmus maximus [Peters 1995]
- A0FIZ7; Eutrema halophilum [Gao 2009]
- A0SZ82; Oncorhynchus mykiss [Rodriguez-Fuentes 2008]
- Fmo1 (P36365), Fmo4 (Q8K4B7), Fmo3 (Q9EQ76) (Fmo1 (P36365): male sprague-dawley rats; Fmo4 (Q8K4B7): male sprague-dawley rats; Fmo3 (Q9EQ76): male sprague-dawley rats); Rattus norvegicus [Novick 2009]
- Fmo1 (P50285); Mus musculus [Veeravalli 2020]
- Fmo1 (P50285) (FMO1; gene FMO1); Mus musculus [Shephard 2007]
- Fmo1 (P50285), Fmo2 (Q8K2I3) (Swiss/Webster mice); Mus musculus [Henderson 2008]
- Fmo1 (P50285), Fmo3 (P97501), Fmo5 (P97872), Fmo2 (Q8K2I3), Fmo4 (Q8VHG0) (Fmo1 (P50285): isozyme Fmo1, gene FMO1; Fmo3 (P97501): isozyme Fmo3, gene FMO3; Fmo5 (P97872): isozyme Fmo5, gene FMO5; Fmo2 (Q8K2I3): isozyme Fmo2, gene FMO2; Fmo4 (Q8VHG0): isozyme Fmo4, gene FMO4); Mus musculus, Mus musculus C57/BL6J [Novick 2010]
- FMO1 (Q01740); Homo sapiens [Vyas 2006, Francois 2009, Lang 1998, Cheropkina 2021, Veeravalli 2020]
- FMO1 (Q01740) (FMO1); Homo sapiens [Lee 2009]
- FMO1 (Q01740) (FMO1; gene FMO1); Homo sapiens [Shephard 2007]
- FMO1 (Q01740), FMO2 (Q99518); Homo sapiens [Henderson 2008]
- FMO1 (Q01740), FMO5 (Q9HA79) (FMO1 (Q01740): isozyme FMO1; FMO5 (Q9HA79): isozyme FMO5); Homo sapiens [Fedejko-Kap 2011]
- fmo1 (Q9HFE4); Schizosaccharomyces pombe [Eswaramoorthy 2006]
- FMO1 (Q9LMA1) (isozyme FMO1); Arabidopsis thaliana [Bartsch 2006]
- FMO2 (P17635) (isozyme FMO2); Oryctolagus cuniculus [Krueger 2006a]
- FMO2 (Q99518); Homo sapiens [Krueger 2009]
- FMO3 (P31513); Homo sapiens [Fennema 2016, Bortolussi 2021, Catucci 2018, Shimizu 2021, Taniguchi-Takizawa 2021, Catucci 2019, Kim 2020]
- FMO3 (P31513) (Europian-, Latin-, African-, and Asian-American schizophrenia patients); Homo sapiens [Cashman 2008]
- FMO3 (P31513) (FMO3); Homo sapiens [Allerston 2007]
- FMO3 (P31513) (FMO3; gene FMO3); Homo sapiens [Klick 2008, Shimizu 2007b]

References:
[Ziegler 1966] Ziegler, D.M.; Pettit, F.H. Microsomal oxidases. I. The isolation and dialkylarylamine oxygenase activity of pork liver microsomes (1966), Biochemistry, 5, 2932-2938.
[Poulsen 1976] Poulsen, L.L.; Sofer, S.S.; Ziegler, D.M. Properties and applications of an immobilized mixed-function hepatic drug oxidase (1976), Methods Enzymol., 44, 849-856.
[Ziegler 1978] Ziegler, D.M.; Poulsen, L.L. Hepatic microsomal mixed-function amine oxidase (1978), Methods Enzymol., 52, 142-151.
[Poulsen 1979a] Poulsen, L.L.; Ziegler, D.M. The liver microsomal FAD-containing monooxygenase. Spectral characterization and kinetic studies (1979), J. Biol. Chem., 254, 6449-6455.
[Tynes 1985a] Tynes, R.E.; Sabourin, P.J.; Hodgson, E. Identification of distinct hepatic and pulmonary forms of microsomal flavin-containing monooxygenase in the mouse and rabbit (1985), Biochem. Biophys. Res. Commun., 126, 1069-1075.
[Prough 1981] Prough, R.A.; Freeman, P.C.; Hines, R.N. The oxidation of hydrazine derivatives catalyzed by the purified liver microsomal FAD-containing monooxygenase (1981), J. Biol. Chem., 256, 4178-4184.
[Beaty 1981a] Beaty, N.B.; Ballou, D.P. The reductive half-reaction of liver microsomal FAD-containing monooxygenase (1981), J. Biol. Chem., 256, 4611-4618.
[Beaty 1981b] Beaty, N.B.; Ballou, D.P. The oxidative half-reaction of liver microsomal FAD-containing monooxygenase (1981), J. Biol. Chem., 256, 4619-4625.
[Guan 1991] Guan, S.; Falick, A.M.; Williams, D.E.; Cashman, J.R. Evidence for complex formation between rabbit lung flavin-containing monooxygenase and calreticulin (1991), Biochemistry, 30, 9892-9900.
[Gasser 1990] Gasser, R.; Tynes, R.E.; Lawton, M.P.; Korsmeyer, K.K.; Ziegler, D.M.; Philpot, R.M. The flavin-containing monooxygenase expressed in pig liver: primary sequence, distribution, and evidence for a single gene (1990), Biochemistry, 29, 119-124.
[Lawton 1990] Lawton, M.P.; Gasser, R.; Tynes, R.E.; Hodgson, E.; Philpot, R.M. The flavin-containing monooxygenase enzymes expressed in rabbit liver and lung are products of related but distinctly different genes (1990), J. Biol. Chem., 265, 5855-5861.
[Yamada 1990] Yamada, H.; Yuno, K.; Oguri, K.; Yoshimura, H. Multiplicity of liver microsomal flavin-containing monooxygenase in the guinea pig: its purification and characterization (1990), Arch. Biochem. Biophys., 280, 305-312.
[Tynes 1985b] Tynes, R.E.; Hodgson, E. Catalytic activity and substrate specificity of the flavin-containing monooxygenase in microsomal systems: characterization of the hepatic, pulmonary and renal enzymes of the mouse, rabbit, and rat (1985), Arch. Biochem. Biophys., 240, 77-93.
[Poulsen 1979b] Poulsen, L.L.; Hyslop, R.M.; Ziegler, D.M. S-Oxygenation of N-substituted thioureas catalyzed by the pig liver microsomal FAD-containing monooxygenase (1979), Arch. Biochem. Biophys., 198, 78-88.
[Paterson 1983] Paterson, J.R.; Hood, H.T.; Skellern, G.G. The role of porcine thyroid peroxidase and FAD-containing monooxygenase in the metabolism of 1-methyl-2-thioimidazole (methimazole) (1983), Biochem. Biophys. Res. Commun., 116, 449-455.
[Wu 1995] Wu, R.F.; Ichikawa, Y. An essential lysyl residue (Lys208) in the substrate-binding site of porcine FAD-containing monooxygenase (1995), Eur. J. Biochem., 229, 749-753.
[Schlenk 1994] Schlenk, D.; Li-Schlenk, R. Characterization of liver flavin-containing monooxygenase of the dogfish shark (Squalus acanthias) and partial purification of liver flavin-containing monooxygenase of the silky shark (Carcharhinus falciformis) (1994), Comp. Biochem. Physiol. B, 109, 655-664.
[Cashman 1999] Cashman, J.R.; Xiong, Y.; Lin, J.; Verhagen, H.; van Poppel, G.; van Bladeren, P.J.; Larsen-Su, S.; Williams, D. In vitro and in vivo inhibition of human flavin-containing monooxygenase form 3 (FMO3) in the presence of dietary indoles (1999), Biochem. Pharmacol., 58, 1047-1055.
[Kawaji 1995] Kawaji, A.; Miki, T.; Takabatake, E. Partial purification and substrate specificity of flavin-containing monooxygenase from rat brain microsomes (1995), Biol. Pharm. Bull., 18, 1657-1659.
[Overby 1995] Overby, L.H.; Buckpitt, A.R.; Lawton, M.P.; Atta-Asafo-Adjei, E.; Schulze, J.; Philpot, R.M. Characterization of flavin-containing monooxygenase 5 (FMO5) cloned from human and guinea pig: evidence that the unique catalytic properties of FMO5 are not confined to the rabbit ortholog (1995), Arch. Biochem. Biophys., 317, 275-284.
[Wu 1994] Wu, R.F.; Ichikawa, Y. Characteristic properties and kinetic analysis with neurotoxins of porcine FAD-containing monooxygenase (1994), Biochim. Biophys. Acta, 1208, 204-210.
[Sadeque 1993] Sadeque, A.J.M.; Thummel, K.E.; Rettie, A.E. Purification of macacque liver flavin-containing monooxygenase: A form of the enzyme related immunochemically to an isoenzyme expressed selectively in adult human liver (1993), Biochim. Biophys. Acta, 1162, 127-134.
[Clement 1996] Clement, B.; Weide, M.; Ziegler, D.M. Inhibition of purified and membrane-bound flavin-containing monooxygenase 1 by (N,N-dimethylamino)stilbene carboxylates (1996), Chem. Res. Toxicol., 9, 599-604.
[Dolphin 2000] Dolphin, C.T.; Janmohamed, A.; Smith, R.L.; Shephard, E.A.; Phillips, I.R. Compound heterozygosity for missense mutations in the flavin-containing monooxygenase 3 (FMO3) gene in patients with fish-odour syndrome (2000), Pharmacogenetics, 10, 799-807.
[Peters 1995] Peters, L.D.; Livingstone, D.R.; Shenin-Johnson, S.; Hines, R.N.; Schlenk, D. Characterization of hepatic flavin monooxygenase from the marine teleost turbot (Scophthalmus maximus L.) (1995), Xenobiotica, 25, 121-131.
[Adali 1999] Adali, O.; Carver, G.C.; Philpot, R.M. The effect of arginine-428 mutation on modulation of activity of human liver flavin monooxygenase 3 (FMO3) by imipramine and chlorpromazine (1999), Exp. Toxicol. Pathol., 51, 271-276.
[Cashman 2000] Cashman, J.R. Human flavin-containing monooxygenase: substrate specificity and role in drug metabolism (2000), Curr. Drug Metab., 1, 181-191.
[Overby 1997] Overby, L.H.; Carver, G.C.; Philpot, R.M. Quantitation and kinetic properties of hepatic microsomal and recombinant flavin-containing monooxygenases 3 and 5 from humans (1997), Chem. Biol. Interact., 106, 29-45.
[Lattard 2001] Lattard, V.; Buronfosse, T.; Lachuer, J.; Longin-Sauvageon, C.; Moulin, C.; Benoit, E. Cloning, sequencing, tissue distribution, and heterologous expression of rat flavin-containing monooxygenase 3 (2001), Arch. Biochem. Biophys., 391, 30-40.
[Sumizu 1962] Sumizu, K. Oxidation of hypotaurine in rat liver (1962), Biochim. Biophys. Acta, 63, 210 - 212.
[Chiba 1988] Chiba, K.; Kubota, E.; Miyakawa, T.; Kato, Y.; Ishizaki, T. Characterization of hepatic microsomal metabolism as an in vivo detoxication pathway of 1-methyl-4-phenyl-1,2,3,6-tetrahydropyridine in mice (1988), J. Pharmacol. Exp. Ther., 246, 1108-1115.
[Chiba 1995] Chiba, K.; Kobayashi, K.; Itoh, K.; Itoh, S.; Chiba, T.; Ishizaki, T.; Kamataki, T. N-oxygenation of 1-methyl-4-phenyl-1,2,3,6-tetrahydropyridine by the rat liver flavin-containing monooxygenase expressed in yeast cells (1995), Eur. J. Pharmacol., 293, 97-100.
[Di Monte 1991] Di Monte, D.A.; Wu, E.Y.; Irwin, I.; Delanney, L.E.; Langston, J.W. Biotransformation of 1-methyl-4-phenyl-1,2,3,6-tetrahydropyridine in primary cultures of mouse astrocytes (1991), J. Pharmacol. Exp. Ther., 258, 594-600.
[Tsutsumi 2004] Tsutsumi, H.; Katagi, M.; Nishikawa, M.; Tsuchihashi, H.; Kasuya, F.; Igarashi, K. In vitro confirmation of selegiline N-oxidation by flavin-containing monooxygenase in rat microsome using LC-ESI MS (2004), Biol. Pharm. Bull., 27, 1572-1575.
[Reid 2004] Reid, J.M.; Walker, D.L.; Miller, J.K.; Benson, L.M.; Tomlinson, A.J.; Naylor, S.; Blajeski, A.L.; LoRusso, P.M.; Ames, M.M. The metabolism of pyrazoloacridine (NSC 366140) by cytochromes P450 and flavin monooxygenase in human liver microsomes (2004), Clin. Cancer Res., 10, 1471-1480.
[Raza 2004] Raza, H.; Bhagwat, S.V.; John, A. Flavin-containing monooxygenase activity in camel tissues: comparison with rat and human liver enzymes (2004), Comp. Biochem. Physiol. C, 139, 289-293.
[Lee 2003] Lee, J.K.; Kang, J.H.; Cha, Y.N.; Chung, W.G.; Park, C.S. Alteration of substrate specificity by common variants, E158K/E308G and V257M, in human hepatic drug-metabolizing enzyme, flavin-containing monooxygenase 3 (2003), Korean J. Physiol. Pharmacol., 7, 157-162.
[Wu 2004] Wu, R.F.; Liao, C.X.; Tomita, S.; Ichikawa, Y.; Terada, L.S. Porcine FAD-containing monooxygenase metabolizes lidocaine, bupivacaine and propranolol in vitro (2004), Life Sci., 75, 1011-1019.
[Ryu 2004] Ryu, S.D.; Yi, H.G.; Cha, Y.N.; Kang, J.H.; Kang, J.S.; Jeon, Y.C.; Park, H.K.; Yu, T.M.; Lee, J.N.; Park, C.S. Flavin-containing monooxygenase activity can be inhibited by nitric oxide-mediated S-nitrosylation (2004), Life Sci., 75, 2559-2572.
[Schlenk 2004] Schlenk, D.; Yeung, C.; Rettie, A. Unique monooxygenation pattern indicates novel flavin-containing monooxygenase in liver of rainbow trout (2004), Mar. Environ. Res., 58, 499-503.
[Stevens 2003] Stevens, J.C.; Melton, R.J.; Zaya, M.J.; Engel, L.C. Expression and characterization of functional dog flavin-containing monooxygenase 1 (2003), Mol. Pharmacol., 63, 271-275.
[Furnes 2004] Furnes, B.; Schlenk, D. Evaluation of xenobiotic N- and S-oxidation by variant flavin-containing monooxygenase 1 (FMO1) enzymes (2004), Toxicol. Sci., 78, 196-203.
[Krueger 2006a] Krueger, S.K.; Siddens, L.K.; Henderson, M.C.; VanDyke, J.E.; Karplus, P.A.; Pereira, C.B.; Williams, D.E. C-terminal truncation of rabbit flavin-containing monooxygenase isoform 2 enhances solubility (2006), Arch. Biochem. Biophys., 450, 149-156.
[Cashman 2005] Cashman, J.R. Some distinctions between flavin-containing and cytochrome P450 monooxygenases (2005), Biochem. Biophys. Res. Commun., 338, 599-604.
[Moore 2005] Moore, I.F.; Hughes, D.W.; Wright, G.D. Tigecycline is modified by the flavin-dependent monooxygenase TetX (2005), Biochemistry, 44, 11829-11835.
[Elfarra 2005] Elfarra, A.A.; Krause, R.J. Potential roles of flavin-containing monooxygenases in sulfoxidation reactions of L-methionine, N-acetyl-L-methionine and peptides containing L-methionine (2005), Biochim. Biophys. Acta, 1703, 183-189.
[Rasooly 2007] Rasooly, R.; Kelley, D.S.; Greg, J.; Mackey, B.E. Dietary trans 10, cis 12-conjugated linoleic acid reduces the expression of fatty acid oxidation and drug detoxification enzymes in mouse liver (2007), Br. J. Nutr., 97, 58-66.
[Demirdoegen 2005] Demirdoegen, B.C.; Adali, O. Characterization and modulation by drugs of sheep liver microsomal flavin monooxygenase activity (2005), Cell Biochem. Funct., 23, 245-251.
[Qian 2006] Qian, L.; Ortiz de Montellano, P.R. Oxidative activation of thiacetazone by the Mycobacterium tuberculosis flavin monooxygenase EtaA and human FMO1 and FMO3 (2006), Chem. Res. Toxicol., 19, 443-449.
[Parte 2005] Parte, P.; Kupfer, D. Oxidation of tamoxifen by human flavin-containing monooxygenase (FMO) 1 and FMO3 to tamoxifen-N-oxide and its novel reduction back to tamoxifen by human cytochromes P450 and hemoglobin (2005), Drug Metab. Dispos., 33, 1446-1452.
[Furnes 2005] Furnes, B.; Schlenk, D. Extrahepatic metabolism of carbamate and organophosphate thioether compounds by the flavin-containing monooxygenase and cytochrome P450 systems (2005), Drug Metab. Dispos., 33, 214-218.
[Borbas 2006a] Borbas, T.; Zhang, J.; Cerny, M.A.; Liko, I.; Cashman, J.R. Investigation of structure and function of a catalytically efficient variant of the human flavin-containing monooxygenase form 3 (2006), Drug Metab. Dispos., 34, 1995-2002.
[Shimizu 2007a] Shimizu, M.; Yano, H.; Nagashima, S.; Murayama, N.; Zhang, J.; Cashman, J.R.; Yamazaki, H. Effect of genetic variants of the human flavin-containing monooxygenase 3 on N- and S-oxygenation activities (2007), Drug Metab. Dispos., 35, 328-330.
[Krueger 2006b] Krueger, S.K.; Vandyke, J.E.; Williams, D.E.; Hines, R.N. The role of flavin-containing monooxygenase (FMO) in the metabolism of tamoxifen and other tertiary amines (2006), Drug Metab. Rev., 38, 139-147.
[Borbas 2006b] Borbas, T.; Benko, B.; Dalmadi, B.; Szabo, I.; Tihanyi, K. Insulin in flavin-containing monooxygenase regulation. Flavin-containing monooxygenase and cytochrome P450 activities in experimental diabetes (2006), Eur. J. Pharm. Sci., 28, 51-58.
[Vyas 2006] Vyas, P.M.; Roychowdhury, S.; Koukouritaki, S.B.; Hines, R.N.; Krueger, S.K.; Williams, D.E.; Nauseef, W.M.; Svensson, C.K. Enzyme-mediated protein haptenation of dapsone and sulfamethoxazole in human keratinocytes: II. Expression and role of flavin-containing monooxygenases and peroxidases (2006), J. Pharmacol. Exp. Ther., 319, 497-505.
[Koukouritaki 2007] Koukouritaki, S.B.; Poch, M.T.; Henderson, M.C.; Siddens, L.K.; Krueger, S.K.; VanDyke, J.E.; Williams, D.E.; Pajewski, N.M.; Wang, T.; Hines, R.N. Identification and functional analysis of common human flavin-containing monooxygenase 3 genetic variants (2007), J. Pharmacol. Exp. Ther., 320, 266-273.
[Zhou 2006] Zhou, J.; Shephard, E.A. Mutation, polymorphism and perspectives for the future of human flavin-containing monooxygenase 3 (2006), Mutat. Res., 612, 165-171.
[Krueger 2005] Krueger, S.K.; Williams, D.E. Mammalian flavin-containing monooxygenases: structure/function, genetic polymorphisms and role in drug metabolism (2005), Pharmacol. Ther., 106, 357-387.
[Bartsch 2006] Bartsch, M.; Gobbato, E.; Bednarek, P.; Debey, S.; Schultze, J.L.; Bautor, J.; Parker, J.E. Salicylic acid-independent enhanced disease susceptibility1 signaling in Arabidopsis immunity and cell death is regulated by the monooxygenase FMO1 and the Nudix hydrolase NUDT7 (2006), Plant Cell, 18, 1038-1051.
[Koch 2006] Koch, M.; Vorwerk, S.; Masur, C.; Sharifi-Sirchi, G.; Olivieri, N.; Schlaich, N.L. A role for a flavin-containing mono-oxygenase in resistance against microbial pathogens in Arabidopsis (2006), Plant J., 47, 629-639.
[Mishina 2006] Mishina, T.E.; Zeier, J. The Arabidopsis flavin-dependent monooxygenase FMO1 is an essential component of biologically induced systemic acquired resistance (2006), Plant Physiol., 141, 1666-1675.
[Eswaramoorthy 2006] Eswaramoorthy, S.; Bonanno, J.B.; Burley, S.K.; Swaminathan, S. Mechanism of action of a flavin-containing monooxygenase (2006), Proc. Natl. Acad. Sci. USA, 103, 9832-9837.
[Yeung 2007] Yeung, C.K.; Adman, E.T.; Rettie, A.E. Functional characterization of genetic variants of human FMO3 associated with trimethylaminuria (2007), Arch. Biochem. Biophys., 464, 251-259.
[Shephard 2007] Shephard, E.A.; Chandan, P.; Stevanovic-Walker, M.; Edwards, M.; Phillips, I.R. Alternative promoters and repetitive DNA elements define the species-dependent tissue-specific expression of the FMO1 genes of human and mouse (2007), Biochem. J., 406, 491-499.
[Siddens 2008] Siddens, L.K.; Henderson, M.C.; Vandyke, J.E.; Williams, D.E.; Krueger, S.K. Characterization of mouse flavin-containing monooxygenase transcript levels in lung and liver, and activity of expressed isoforms (2008), Biochem. Pharmacol., 75, 570-579.
[Klick 2008] Klick, D.E.; Shadley, J.D.; Hines, R.N. Differential regulation of human hepatic flavin containing monooxygenase 3 (FMO3) by CCAAT/enhancer-binding protein beta (C/EBPbeta) liver inhibitory and liver activating proteins (2008), Biochem. Pharmacol., 76, 268-278.
[Kousba 2007] Kousba, A.; Soll, R.; Yee, S.; Martin, M. Cyclic conversion of the novel Src kinase inhibitor [7-(2,6-dichloro-phenyl)-5-methyl-benzo[1,2,4]triazin-3-yl]-[4-(2-pyrrolidin-1-yl-ethoxy)-phenyl]-amine (TG100435) and Its N-oxide metabolite by flavin-containing monoxygenases and cytochrome P450 reduct (2007), Drug Metab. Dispos., 35, 2242-2251.
[Yanni 2008] Yanni, S.B.; Annaert, P.P.; Augustijns, P.; Bridges, A.; Gao, Y.; Benjamin, D.K.; Thakker, D.R. Role of flavin-containing monooxygenase in oxidative metabolism of voriconazole by human liver microsomes (2008), Drug Metab. Dispos., 36, 1119-1125.
[Shimizu 2007b] Shimizu, M.; Tomioka, S.; Murayama, N.; Yamazaki, H. Missense and nonsense mutations of the flavin-containing monooxygenase 3 gene in a Japanese cohort (2007), Drug Metab. Pharmacokinet., 22, 61-64.
[Zhang 2007] Zhang, J.; Cerny, M.A.; Lawson, M.; Mosadeghi, R.; Cashman, J.R. Functional activity of the mouse flavin-containing monooxygenase forms 1, 3, and 5 (2007), J. Biochem. Mol. Toxicol., 21, 206-215.
[Allerston 2007] Allerston, C.K.; Shimizu, M.; Fujieda, M.; Shephard, E.A.; Yamazaki, H.; Phillips, I.R. Molecular evolution and balancing selection in the flavin-containing monooxygenase 3 gene (FMO3) (2007), Pharmacogenet. Genomics, 17, 827-839.
[Alfieri 2008] Alfieri, A.; Malito, E.; Orru, R.; Fraaije, M.W.; Mattevi, A. Revealing the moonlighting role of NADP in the structure of a flavin-containing monooxygenase (2008), Proc. Natl. Acad. Sci. USA, 105, 6572-6577.
[Phillips 2008] Phillips, I.R.; Shephard, E.A. Flavin-containing monooxygenases: mutations, disease and drug response (2008), Trends Pharmacol. Sci., 29, 294-301.
[Mitchell 2008] Mitchell, S. Flavin mono-oxygenase (FMO) - The other oxidase (2008), Curr. Drug Metab., 9, 280-284.
[Rodriguez-Fuentes 2008] Rodriguez-Fuentes, G.; Aparicio-Fabre, R.; Li, Q.; Schlenk, D. Osmotic regulation of a novel flavin-containing monooxygenase in primary cultured cells from rainbow trout (Oncorhynchus mykiss) (2008), Drug Metab. Dispos., 36, 1212-1217.
[Francois 2009] Francois, A.A.; Nishida, C.R.; de Montellano, P.R.; Phillips, I.R.; Shephard, E.A. Human flavin-containing monooxygenase 2.1 catalyzes oxygenation of the antitubercular drugs thiacetazone and ethionamide (2009), Drug Metab. Dispos., 37, 178-186.
[Krueger 2009] Krueger, S.K.; Henderson, M.C.; Siddens, L.K.; VanDyke, J.E.; Benninghoff, A.D.; Karplus, P.A.; Furnes, B.; Schlenk, D.; Williams, D.E. Characterization of sulfoxygenation and structural implications of human flavin-containing monooxygenase isoform 2 (FMO2.1) variants S195L and N413K (2009), Drug Metab. Dispos., 37, 1785-1791.
[Lickteig 2009] Lickteig, A.J.; Riley, R.; Melton, R.J.; Reitz, B.A.; Fischer, H.D.; Stevens, J.C. Expression and characterization of functional dog flavin-containing monooxygenase 3 (2009), Drug Metab. Dispos., 37, 1987-1990.
[Zhang 2009] Zhang, J.; Chaluvadi, M.R.; Reddy, R.; Motika, M.S.; Richardson, T.A.; Cashman, J.R.; Morgan, E.T. Hepatic flavin-containing monooxygenase gene regulation in different mouse inflammation models (2009), Drug Metab. Dispos., 37, 462-468.
[Cashman 2008] Cashman, J.R.; Zhang, J.; Nelson, M.R.; Braun, A. Analysis of flavin-containing monooxygenase 3 genotype data in populations administered the anti-schizophrenia agent olanzapine (2008), Drug Metab. Lett., 2, 100-114.
[Hai 2009] Hai, X.; Adams, E.; Hoogmartens, J.; Van Schepdael, A. Enantioselective in-line and off-line CE methods for the kinetic study on cimetidine and its chiral metabolites with reference to flavin-containing monooxygenase genetic isoforms (2009), Electrophoresis, 30, 1248-1257.
[Novick 2009] Novick, R.M.; Mitzey, A.M.; Brownfield, M.S.; Elfarra, A.A. Differential localization of flavin-containing monooxygenase (FMO) isoforms 1, 3, and 4 in rat liver and kidney and evidence for expression of FMO4 in mouse, rat, and human liver and kidney microsomes (2009), J. Pharmacol. Exp. Ther., 329, 1148-1155.
[Gao 2009] Gao, Q.; Gao, F.; Wang, R.; Zhang, J. Molecular cloning, expression, and polyclonal antibody production of a novel flavin-containing monooxygenase from Thellungiella halophila (2009), Plant Mol. Biol. Rep., 27, 94-101.
[Henderson 2008] Henderson, M.C.; Siddens, L.K.; Morre, J.T.; Krueger, S.K.; Williams, D.E. Metabolism of the anti-tuberculosis drug ethionamide by mouse and human FMO1, FMO2 and FMO3 and mouse and human lung microsomes (2008), Toxicol. Appl. Pharmacol., 233, 420-427.
[Aktas 2009] Aktas, D.; Can Demirdögen, B.; Adali, O. Metabolism of methimazole by bovine liver microsomal flavine monooxygenase: modulation by imipramine and chlorpromazine, comparison with sheep enzyme (2009), Turk. J. Biochem., 34, 44-50.
[Lee 2009] Lee, S.K.; Kang, M.J.; Jin, C.; In, M.K.; Kim, D.H.; Yoo, H.H. Flavin-containing monooxygenase 1-catalysed N,N-dimethylamphetamine N-oxidation (2009), Xenobiotica, 39, 680-686.
[Castrignano 2010] Castrignano, S.; Sadeghi, S.J.; Gilardi, G. Electro-catalysis by immobilised human flavin-containing monooxygenase isoform 3 (hFMO3) (2010), Anal. Bioanal. Chem., 398, 1403-1409.
[Novick 2010] Novick, R.; Vezina, C.; Elfarra, A. Isoform distinct time-, dose-, and castration-dependent alterations in flavin-containing monooxygenase expression in mouse liver after 2,3,7,8-tetrachlorodibenzo-p-dioxin treatment (2010), Biochem. Pharmacol., 79, 1345-1351.
[Driscoll 2010] Driscoll, J.P.; Aliagas, I.; Harris, J.J.; Halladay, J.S.; Khatib-Shahidi, S.; Deese, A.; Segraves, N.; Khojasteh-Bakht, S.C. Formation of a quinoneimine intermediate of 4-fluoro-N-methylaniline by FMO1: carbon oxidation plus defluorination (2010), Chem. Res. Toxicol., 23, 861-863.
[Reddy 2010] Reddy, R.R.; Ralph, E.C.; Motika, M.S.; Zhang, J.; Cashman, J.R. Characterization of human flavin-containing monooxygenase (FMO) 3 and FMO5 expressed as maltose-binding protein fusions (2010), Drug Metab. Dispos., 38, 2239-2245.
[Capolongo 2010] Capolongo, F.; Santi, A.; Anfossi, P.; Montesissa, C. Benzydamine as a useful substrate of hepatic flavin-containing monooxygenase activity in veterinary species (2010), J. Vet. Pharmacol. Ther., 33, 341-346.
[Rioz-Martinez 2011] Rioz-Martinez, A.; Kopacz, M.; de Gonzalo, G.; Torres Pazmino, D.E.; Gotor, V.; Fraaije, M.W. Exploring the biocatalytic scope of a bacterial flavin-containing monooxygenase (2011), Org. Biomol. Chem., 9, 1337-1341.
[Lang 1998] Lang, D.H.; Yeung, C.K.; Peter, R.M.; Ibarra, C.; Gasser, R.; Itagaki, K.; Philpot, R.M.; Rettie, A.E. Isoform specificity of trimethylamine N-oxygenation by human flavin-containing monooxygenase (FMO) and P450 enzymes: selective catalysis by FMO3 (1998), Biochem. Pharmacol., 56, 1005-1012.
[Fedejko-Kap 2011] Fedejko-Kap, B.; Niemira, M.; Radominska-Pandya, A.; Mazerska, Z. Flavin monooxygenases, FMO1 and FMO3, not cytochrome P450 isoenzymes, contribute to metabolism of anti-tumour triazoloacridinone, C-1305, in liver microsomes and HepG2 cells (2011), Xenobiotica, 41, 1044-1055.
[Han 2013] Han, A.; Robinson, R.M.; Badieyan, S.; Ellerbrock, J.; Sobrado, P. Tryptophan-47 in the active site of Methylophaga sp. strain SK1 flavin-monooxygenase is important for hydride transfer (2013), Arch. Biochem. Biophys., 532, 46-53.
[Uno 2013] Uno, Y.; Shimizu, M.; Yamazaki, H. Molecular and functional characterization of flavin-containing monooxygenases in cynomolgus macaque (2013), Biochem. Pharmacol., 85, 1837-1847.
[Huang 2017] Huang, L.; Romero, E.; Ressmann, A.; Rudroff, F.; Hollmann, F.; Fraaije, M.; Kara, S. Nicotinamide adenine dinucleotide-dependent redox-neutral convergent cascade for lactonizations with type II flavin-containing monooxygenase (2017), Adv. Synth. Catal., 359, 2142-2148 .
[Catucci 2017] Catucci, G.; Polignano, I.; Cusumano, D.; Medana, C.; Gilardi, G.; Sadeghi, S.J. Identification of human flavin-containing monooxygenase 3 substrates by a colorimetric screening assay (2017), Anal. Biochem., 522, 46-52 .
[Huijbers 2014] Huijbers, M.; Montersino, S.; Westphal, A.; Tischler, D.; Van Berkel, W. Flavin dependent monooxygenases (2014), Arch. Biochem. Biophys., 544, 2-17 .
[Wicht 2016] Wicht, D.K. The reduced flavin-dependent monooxygenase SfnG converts dimethylsulfone to methanesulfinate (2016), Arch. Biochem. Biophys., 604, 159-166 .
[Siddens 2014] Siddens, L.K.; Krueger, S.K.; Henderson, M.C.; Williams, D.E. Mammalian flavin-containing monooxygenase (FMO) as a source of hydrogen peroxide (2014), Biochem. Pharmacol., 89, 141-147 .
[Ameria 2015] Ameria, S.P.; Jung, H.S.; Kim, H.S.; Han, S.S.; Kim, H.S.; Lee, J.H. Characterization of a flavin-containing monooxygenase from Corynebacterium glutamicum and its application to production of indigo and indirubin (2015), Biotechnol. Lett., 37, 1637-1644 .
[Saraav 2017] Saraav, I.; Pandey, K.; Misra, R.; Singh, S.; Sharma, M.; Sharma, S. Characterization of MymA protein as a flavin-containing monooxygenase and as a target of isoniazid (2017), Chem. Biol. Drug Des., 89, 152-160 .
[Phillips 2007b] Phillips, I.R.; Francois, A.A.; Shephard, E.A. The flavin-containing monooxygenases (FMOs) genetic variation and its consequences for the metabolism of therapeutic drugs (2007), Curr. Pharmacogenomics, 5, 292-313 .
[Uehara 2015] Uehara, S.; Uno, Y.; Inoue, T.; Murayama, N.; Shimizu, M.; Sasaki, E.; Yamazaki, H. Activation and deactivation of 1-methyl-4-phenyl-1,2,3,6-tetrahydropyridine by cytochrome P450 enzymes and flavin-containing monooxygenases in common marmosets (Callithrix jacchus) (2015), Drug Metab. Dispos., 43, 735-742 .
[Fennema 2016] Fennema, D.; Phillips, I.R.; Shephard, E.A. Trimethylamine and trimethylamine N-oxide, a flavin-containing monooxygenase 3 (FMO3)-mediated host-microbiome metabolic axis implicated in health and disease (2016), Drug Metab. Dispos., 44, 1839-1850 .
[Tanino 2017] Tanino, T.; Bando, T.; Komada, A.; Nojiri, Y.; Okada, Y.; Ueda, Y.; Sakurai, E. Hepatic flavin-containing monooxygenase 3 enzyme suppressed by type 1 allergy-produced nitric oxide (2017), Drug Metab. Dispos., 45, 1189-1196 .
[Scott 2017] Scott, F.; Gonzalez Malagon, S.G.; OBrien, B.A.; Fennema, D.; Veeravalli, S.; Coveney, C.R.; Phillips, I.R.; Shephard, E.A. Identification of flavin-containing monooxygenase 5 (FMO5) as a regulator of glucose homeostasis and a potential sensor of gut bacteria (2017), Drug Metab. Dispos., 45, 982-989 .
[Taniguchi-Takizawa 2015] Taniguchi-Takizawa, T.; Shimizu, M.; Kume, T.; Yamazaki, H. Benzydamine N-oxygenation as an index for flavin-containing monooxygenase activity and benzydamine N-demethylation by cytochrome P450 enzymes in liver microsomes from rats, dogs, monkeys, and humans (2015), Drug Metab. Pharmacokinet., 30, 64-69 .
[Phillips 2017] Phillips, I.R.; Shephard, E.A. Drug metabolism by flavin-containing monooxygenases of human and mouse (2017), Expert. Opin. Drug Metab. Toxicol., 13, 167-181 .
[Kong 2016] Kong, W.; Li, J.; Yu, Q.; Cang, W.; Xu, R.; Wang, Y.; Ji, W. Two novel flavin-containing monooxygenases involved in biosynthesis of aliphatic glucosinolates (2016), Front. Plant Sci., 7, 1292 .
[Pimviriyakul 2017] Pimviriyakul, P.; Thotsaporn, K.; Sucharitakul, J.; Chaiyen, P. Kinetic mechanism of the dechlorinating flavin-dependent monooxygenase HadA (2017), J. Biol. Chem., 292, 4818-4832 .
[Liao 2016] Liao, B.M.; McManus, S.A.; Hughes, W.E.; Schmitz-Peiffer, C. Flavin-containing monooxygenase 3 reduces endoplasmic reticulum stress in lipid-treated hepatocytes (2016), Mol. Endocrinol., 30, 417-428 .
[Fu 2017] Fu, C.W.; Lin, T.H. Predicting the metabolic sites by flavin-containing monooxygenase on drug molecules using SVM classification on computed quantum mechanics and circular fingerprints molecular descriptors (2017), PLoS ONE, 12, e0169910 .
[El-Serafi 2017] El-Serafi, I.; Terelius, Y.; Abedi-Valugerdi, M.; Naughton, S.; Saghafian, M.; Moshfegh, A.; Mattsson, J.; Potacova, Z.; Hassan, M. Flavin-containing monooxygenase 3 (FMO3) role in busulphan metabolic pathway (2017), PLoS ONE, 12, e0187294 .
[Bortolussi 2021] Bortolussi, S.; Catucci, G.; Gilardi, G.; Sadeghi, S.J. N- and S-oxygenation activity of truncated human flavin-containing monooxygenase 3 and its common polymorphic variants (2021), Arch. Biochem. Biophys., 697, 108663 .
[Catucci 2018] Catucci, G.; Bortolussi, S.; Rampolla, G.; Cusumano, D.; Gilardi, G.; Sadeghi, S.J. Flavin-containing monooxygenase 3 polymorphic variants significantly affect clearance of tamoxifen and clomiphene (2018), Basic Clin. Pharmacol. Toxicol., 123, 687-691 .
[Inoue 2021] Inoue, S.; Morita, R.; Minami, Y. An indigo-producing plant, Polygonum tinctorium, possesses a flavin-containing monooxygenase capable of oxidizing indole (2021), Biochem. Biophys. Res. Commun., 534, 199-205 .
[Cheropkina 2021] Cheropkina, H.; Catucci, G.; Marucco, A.; Fenoglio, I.; Gilardi, G.; Sadeghi, S. Human flavin-containing monooxygenase 1 and its long-sought hydroperoxyflavin intermediate (2021), Biochem. Pharmacol., 193, 114763 .
[Veeravalli 2020] Veeravalli, S.; Phillips, I.R.; Freire, R.T.; Varshavi, D.; Everett, J.R.; Shephard, E.A. Flavin-containing monooxygenase 1 catalyzes the production of taurine from hypotaurine (2020), Drug Metab. Dispos., 48, 378-385 .
[Hu 2018] Hu, S.X. Hepatic flavin-containing monooxygenase and aldehyde oxidase activities in male domestic pigs at different ages (2018), Drug Metab. Lett., 12, 125-131 .
[Shimizu 2021] Shimizu, M.; Uehara, S.; Suemizu, H.; Yamazaki, H. In vivo drug interactions of itopride and trimethylamine mediated by flavin-containing monooxygenase 3 in humanized-liver mice (2021), Drug Metab. Pharmacokinet., 37, 100369 .
[Taniguchi-Takizawa 2021] Taniguchi-Takizawa, T.; Kato, N.; Shimizu, M.; Kume, T.; Yamazaki, H. Different substrate elimination rates of model drugs pH-dependently mediated by flavin-containing monooxygenases and cytochromes P450 in human liver microsomes (2021), Drug Metab. Pharmacokinet., 40, 100412 .
[Catucci 2019] Catucci, G.; Gao, C.; Rampolla, G.; Gilardi, G.; Sadeghi, S.J. Uncoupled human flavin-containing monooxygenase 3 releases superoxide radical in addition to hydrogen peroxide (2019), Free Radic. Biol. Med., 145, 250-255 .
[Loncar 2019] Loncar, N.; van Beek, H.L.; Fraaije, M.W. Structure-based redesign of a self-sufficient flavin-containing monooxygenase towards indigo production (2019), Int. J. Mol. Sci., 20, 6148 .
[Kim 2020] Kim, J.; Lee, H.; Roh, Y.J.; Kim, H.U.; Shin, D.; Kim, S.; Son, J.; Lee, A.; Kim, M.; Park, J.; Hwang, S.Y.; Kim, K.; Lee, Y.K.; Jung, H.S.; Hwang, K.Y.; Lee, B.C. Structural and kinetic insights into flavin-containing monooxygenase and calponin-homology domains in human MICAL3 (2020), IUCrJ, 7, 90-99 .